Organism: Homo sapiens

Receptors in cell-cell communication lists:
- RORA (Nuclear receptor ROR-alpha): listed by MetaLinksDB; metabolite binding; score 962; metabolite inhibition; metabolite activation

Ligand: Cholesterol sulfate